CTP biosynthesis via de novo pathway in Polynucleobacter necessarius subsp. necessarius (strain STIR1)

Class: Pyrimidine metabolism

Sub-pathway: CTP from UDP
Step 2 of 2: CTP synthase, gene pyrG (Pnec_0899), UniProt B1XUS0, EC 6.3.4.2
  UTP + L-glutamine + ATP + H2O = CTP + L-glutamate + ADP + phosphate + 2 H(+) [RHEA:26426]
  L-glutamine + H2O = L-glutamate + NH4(+) [RHEA:15889]
  UTP + NH4(+) + ATP = CTP + ADP + phosphate + 2 H(+) [RHEA:16597]
  Regulation: Allosterically activated by GTP, when glutamine is the substrate; GTP has no effect on the reaction when ammonia is the substrate. The allosteric effector GTP functions by stabilizing the protein conformation that binds the tetrahedral intermediate(s) formed during glutamine hydrolysis. Inhibited by the product CTP, via allosteric rather than competitive inhibition.
  Evidence for the pathway: by sequence model
